MNXR162599: Ribonucleoside-diphosphate reductase(CDP)(plasmoredoxin)

Reaction: Plasmoredoxin,oxidized + dCDP + H2O = Plasmoredoxin,reduced + CDP
Not balanced or not checked.

The same reaction in each source database:
- BiGG RNDR3c (Ribonucleoside-diphosphate reductase(CDP)(plasmoredoxin)): DCDP C9H12N3O10P2 + H2O H2O + Plasmoredoxin,oxidized = CDP C9H12N3O11P2 + Plasmoredoxin,reduced
